Iron
Canis lupus familiaris, Comparative Toxicogenomics Database, MeSH D007501

Interactions in context:
- [CP protein co-treated with TF protein] results in increased export of Iron (PMID 16806171)
- CP protein promotes the reaction [TF protein binds to Iron] (PMID 16806171)
- CP protein results in increased export of Iron (PMID 16806171)
- TF protein results in increased export of Iron (PMID 16806171)
